Reaction: Irinotecan + H2O <=> SN-38 + 1,4'-Bipiperidine-1'-carboxylic acid
KEGG reaction R08255

Equation
Irinotecan + H2O <=> SN-38 + 1,4'-Bipiperidine-1'-carboxylic acid

Compounds
H2O (C00001, H2O)
SN-38 (C11173, C22H20N2O5)
Irinotecan (C16641, C33H38N4O6)
1,4'-Bipiperidine-1'-carboxylic acid (C16836, C11H20N2O2)

Substrate-product pairs
Irinotecan / 1,4'-Bipiperidine-1'-carboxylic acid (RC00475)
SN-38 / Irinotecan (RC00476)

Pathways
Drug metabolism - other enzymes (map00983)

Enzymes
carboxylesterase (EC 3.1.1.1)

Orthologs
carboxylesterase 1 (CES1, K01044): human CES1
carboxylesterase 2 (CES2, K03927): human CES2

Comment
carboxylesterase
